MNXR162717: Sphingomyelin synthase

Reaction: N-(octadecanoyl)-sphing-4-enine + Phosphatidyl choline(plasmodium,C18:2,C18:2) = Diacylglycerol(plasmodium,C18:2,C18:2) + N-(octadecanoyl)-sphing-4-enine-1-phosphocholine
Not balanced or not checked.
Compounds:
- N-(octadecanoyl)-sphing-4-enine (MNXM1092733; biggM:crm_pf_18_1_18_0)
- Phosphatidyl choline(plasmodium,C18:2,C18:2) (MNXM1093832; biggM:pchol_pf_18_2_18_2)
- Diacylglycerol(plasmodium,C18:2,C18:2) (MNXM1092781; biggM:dag_pf_18_2_18_2)
- N-(octadecanoyl)-sphing-4-enine-1-phosphocholine (MNXM1094129; biggM:sphymyln_pf_18_1_18_0)

The same reaction in each source database:
- BiGG SMSg_18_1_18_0_pchol_18_2_18_2 (Sphingomyelin synthase): N-(octadecanoyl)-sphing-4-enine-1-phosphocholine + Diacylglycerol(plasmodium,C18:2,C18:2) = N-(octadecanoyl)-sphing-4-enine + Phosphatidyl choline(plasmodium,C18:2,C18:2)
